Participants:
- GTP [GTP(4−)]: CHEBI:37565; formula C10H12N5O14P3, charge -4; SMILES Nc1nc2c(ncn2[C@@H]2O[C@H](COP(=O)([O-])OP(=O)([O-])OP(=O)([O-])[O-])[C@@H](O)[C@H]2O)c(=O)[nH]1
- acetate: CHEBI:30089; formula C2H3O2, charge -1; SMILES CC(=O)[O-]
- CoA [coenzyme A(4−)]: CHEBI:57287; formula C21H32N7O16P3S, charge -4; SMILES CC(C)(COP(=O)([O-])OP(=O)([O-])OC[C@H]1O[C@@H](n2cnc3c(N)ncnc32)[C@H](O)[C@@H]1OP(=O)([O-])[O-])[C@@H](O)C(=O)NCCC(=O)NCCS
- GDP [GDP(3−)]: CHEBI:58189; formula C10H12N5O11P2, charge -3; SMILES Nc1nc2c(ncn2[C@@H]2O[C@H](COP(=O)([O-])OP(=O)([O-])[O-])[C@@H](O)[C@H]2O)c(=O)[nH]1
- acetyl-CoA [acetyl-CoA(4−)]: CHEBI:57288; formula C23H34N7O17P3S, charge -4; SMILES CC(=O)SCCNC(=O)CCNC(=O)[C@H](O)C(C)(C)COP(=O)([O-])OP(=O)([O-])OC[C@H]1O[C@@H](n2cnc3c(N)ncnc32)[C@H](O)[C@@H]1OP(=O)([O-])[O-]
- phosphate [hydrogenphosphate]: CHEBI:43474; formula HO4P, charge -2; SMILES O=P([O-])([O-])O
Status: approved, chemically balanced.

Enzymes curated in Swiss-Prot (2 proteins, 1 organisms):
- Pyrococcus furiosus (strain ATCC 43587 / DSM 3638 / JCM 8422 / Vc1): acdBI, Acyl-CoA synthetase [ADP-forming] I subunit beta (E7FHP1; experimental; PMID:8830684); acdAI, Acyl-CoA synthetase [ADP-forming] I subunit alpha (E7FI45; experimental; PMID:8830684)

Literature: PMID:8830684

These participants make up RHEA:87555: GTP + acetate + CoA = GDP + acetyl-CoA + phosphate
